Type: phenotype
Organism: Homo sapiens

Curated causal relations that act on it:
- AMPA (protein family: GRIA1, GRIA2, GRIA3, GRIA4) up-regulates [this phenotype] (indirect).
  Evidence (PMID 15919192; Homo sapiens, neuron): Glutamate receptor ion channels mediate excitatory responses at the majority of CNS synapses. The glutamate receptor ion channels (iGluRs) are abundantly expressed in the brain and spinal cord and mediate responses at the vast majority of excitatory synapses. Mammalian iGluRs are encoded by 18 genes that assemble to form four major families, the AMPA, kainate, NMDA and delta receptors. There are four AMPA receptor genes (GluR1–4); five kainate receptor genes (GluR5–7, plus KA1 and KA2); seven NMDA receptor genes (NR1, NR2A-D, NR3A and NR3B); and two delta subunits.
- CACNA1A (Voltage-dependent P/Q-type calcium channel subunit alpha-1A) up-regulates [this phenotype] (indirect).
  Evidence (PMID 30849329; Homo sapiens, central nervous system): Voltage-gated calcium channels mediate the influx of calcium in response to membrane depolarization in excitable cells. In presynaptic nerve terminals, this calcium influx triggers transmitter release for synaptic transmission. Several neurological and cardiac disorders are caused by pathogenic variants in genes encoding α1-subunits of voltage-gated calcium channels, including CACNA1A (MIM: 601011) (familial hemiplegic migraine [MIM: 141500], episodic ataxia [MIM: 108500], and epilepsy [MIM: 617106]),3, 4, 5 CACNA1C (MIM: 114205) (Timothy syndrome [MIM: 601005]),6, 7 CACNA1D (MIM: 114206) (primary aldosteronism, neurodevelopmental disorders [MIM: 615474]),8, 9 and CACNA1G (MIM: 604065) (spinocerebellar ataxia [MIM: 616795]).
- CACNA1C (Voltage-dependent L-type calcium channel subunit alpha-1C) up-regulates [this phenotype] (indirect).
  Evidence (PMID 30849329; Homo sapiens, central nervous system): Voltage-gated calcium channels mediate the influx of calcium in response to membrane depolarization in excitable cells. In presynaptic nerve terminals, this calcium influx triggers transmitter release for synaptic transmission. Several neurological and cardiac disorders are caused by pathogenic variants in genes encoding α1-subunits of voltage-gated calcium channels, including CACNA1A (MIM: 601011) (familial hemiplegic migraine [MIM: 141500], episodic ataxia [MIM: 108500], and epilepsy [MIM: 617106]),3, 4, 5 CACNA1C (MIM: 114205) (Timothy syndrome [MIM: 601005]),6, 7 CACNA1D (MIM: 114206) (primary aldosteronism, neurodevelopmental disorders [MIM: 615474]),8, 9 and CACNA1G (MIM: 604065) (spinocerebellar ataxia [MIM: 616795]).
- CACNA1D (Voltage-dependent L-type calcium channel subunit alpha-1D) up-regulates [this phenotype] (indirect).
  Evidence (PMID 30849329; Homo sapiens, central nervous system): Voltage-gated calcium channels mediate the influx of calcium in response to membrane depolarization in excitable cells. In presynaptic nerve terminals, this calcium influx triggers transmitter release for synaptic transmission. Several neurological and cardiac disorders are caused by pathogenic variants in genes encoding α1-subunits of voltage-gated calcium channels, including CACNA1A (MIM: 601011) (familial hemiplegic migraine [MIM: 141500], episodic ataxia [MIM: 108500], and epilepsy [MIM: 617106]),3, 4, 5 CACNA1C (MIM: 114205) (Timothy syndrome [MIM: 601005]),6, 7 CACNA1D (MIM: 114206) (primary aldosteronism, neurodevelopmental disorders [MIM: 615474]),8, 9 and CACNA1G (MIM: 604065) (spinocerebellar ataxia [MIM: 616795]).
- CACNA1E (Voltage-dependent R-type calcium channel subunit alpha-1E) up-regulates [this phenotype] (indirect).
  Evidence (PMID 30849329; Homo sapiens, central nervous system): Voltage-gated calcium channels mediate the influx of calcium in response to membrane depolarization in excitable cells. In presynaptic nerve terminals, this calcium influx triggers transmitter release for synaptic transmission.
- CACNA1G (Voltage-dependent T-type calcium channel subunit alpha-1G) up-regulates [this phenotype] (indirect).
  Evidence (PMID 30849329; Homo sapiens, central nervous system): Voltage-gated calcium channels mediate the influx of calcium in response to membrane depolarization in excitable cells. In presynaptic nerve terminals, this calcium influx triggers transmitter release for synaptic transmission. Several neurological and cardiac disorders are caused by pathogenic variants in genes encoding α1-subunits of voltage-gated calcium channels, including CACNA1A (MIM: 601011) (familial hemiplegic migraine [MIM: 141500], episodic ataxia [MIM: 108500], and epilepsy [MIM: 617106]),3, 4, 5 CACNA1C (MIM: 114205) (Timothy syndrome [MIM: 601005]),6, 7 CACNA1D (MIM: 114206) (primary aldosteronism, neurodevelopmental disorders [MIM: 615474]),8, 9 and CACNA1G (MIM: 604065) (spinocerebellar ataxia [MIM: 616795]).
- CELF4 (CUGBP Elav-like family member 4) up-regulates [this phenotype] (indirect).
  Evidence (PMID 23209433; Homo sapiens, central nervous system): CELF4 (CUGBP, ELAV-like family member 4) is one of six mammalian CELF proteins that function in mRNA metabolism. CELF4 is expressed predominantly in excitatory neurons, with highest expression in pyramidal neurons of the hippocampus and the cerebral cortex. we suggest that CELF4 deficiency leads to abnormal neuronal function by combining a specific effect on neuronal excitation with a general impairment of synaptic transmission.
- GRIA1 (Glutamate receptor 1) up-regulates [this phenotype] (indirect).
  Evidence (PMID 30825796; Homo sapiens, neuron): In the mammalian brain the majority of fast excitatory neurotransmission is carried out by α-amino-3-hydroxy-5-methyl-4-isoxazole propionic acid (AMPA)-sensitive ionotropic glutamate receptors located within the post-synaptic density of glutamatergic synapses
  Evidence (PMID 15115814; Mus musculus, neuron): The targeting and clustering of AMPA and NMDA receptors to synapses in the CNS is essential for efficient excitatory synaptic transmission
- GRIA2 (Glutamate receptor 2) up-regulates [this phenotype] (indirect).
  Evidence (PMID 30825796; Homo sapiens, neuron): In the mammalian brain the majority of fast excitatory neurotransmission is carried out by α-amino-3-hydroxy-5-methyl-4-isoxazole propionic acid (AMPA)-sensitive ionotropic glutamate receptors located within the post-synaptic density of glutamatergic synapses
- GRIA3 (Glutamate receptor 3) up-regulates [this phenotype] (indirect).
  Evidence (PMID 30825796; Homo sapiens, neuron): In the mammalian brain the majority of fast excitatory neurotransmission is carried out by α-amino-3-hydroxy-5-methyl-4-isoxazole propionic acid (AMPA)-sensitive ionotropic glutamate receptors located within the post-synaptic density of glutamatergic synapses
- GRIA4 (Glutamate receptor 4) up-regulates [this phenotype] (indirect).
  Evidence (PMID 30825796; Homo sapiens, neuron): In the mammalian brain the majority of fast excitatory neurotransmission is carried out by α-amino-3-hydroxy-5-methyl-4-isoxazole propionic acid (AMPA)-sensitive ionotropic glutamate receptors located within the post-synaptic density of glutamatergic synapses
- GRIK1 (Glutamate receptor ionotropic, kainate 1) up-regulates [this phenotype] (indirect).
  Evidence (PMID 24564659; Homo sapiens, neuron): Excitatory synaptic transmission in the mammalian brain is mediated primarily by the amino acid glutamate, activating two different groups of glutamate receptors: ionotropic and metabotropic.
- GRIK2 (Glutamate receptor ionotropic, kainate 2) up-regulates [this phenotype] (indirect).
  Evidence (PMID 24564659; Homo sapiens, neuron): Excitatory synaptic transmission in the mammalian brain is mediated primarily by the amino acid glutamate, activating two different groups of glutamate receptors: ionotropic and metabotropic.
- GRIK3 (Glutamate receptor ionotropic, kainate 3) up-regulates [this phenotype] (indirect).
  Evidence (PMID 24564659; Homo sapiens, neuron): Excitatory synaptic transmission in the mammalian brain is mediated primarily by the amino acid glutamate, activating two different groups of glutamate receptors: ionotropic and metabotropic.
- GRIK4 (Glutamate receptor ionotropic, kainate 4) up-regulates [this phenotype] (indirect).
  Evidence (PMID 24564659; Homo sapiens, neuron): Excitatory synaptic transmission in the mammalian brain is mediated primarily by the amino acid glutamate, activating two different groups of glutamate receptors: ionotropic and metabotropic.
- GRIK5 (Glutamate receptor ionotropic, kainate 5) up-regulates [this phenotype] (indirect).
  Evidence (PMID 24564659; Homo sapiens, neuron): Excitatory synaptic transmission in the mammalian brain is mediated primarily by the amino acid glutamate, activating two different groups of glutamate receptors: ionotropic and metabotropic.
- GRM1 (Metabotropic glutamate receptor 1) up-regulates [this phenotype] (indirect).
  Evidence (PMID 24564659; Homo sapiens, neuron): Excitatory synaptic transmission in the mammalian brain is mediated primarily by the amino acid glutamate, activating two different groups of glutamate receptors: ionotropic and metabotropic.
- GRM2 (Metabotropic glutamate receptor 2) up-regulates [this phenotype] (indirect).
  Evidence (PMID 24564659; Homo sapiens, neuron): Excitatory synaptic transmission in the mammalian brain is mediated primarily by the amino acid glutamate, activating two different groups of glutamate receptors: ionotropic and metabotropic.
- GRM3 (Metabotropic glutamate receptor 3) up-regulates [this phenotype] (indirect).
  Evidence (PMID 24564659; Homo sapiens, neuron): Excitatory synaptic transmission in the mammalian brain is mediated primarily by the amino acid glutamate, activating two different groups of glutamate receptors: ionotropic and metabotropic.
- GRM4 (Metabotropic glutamate receptor 4) up-regulates [this phenotype] (indirect).
  Evidence (PMID 24564659; Homo sapiens, neuron): Excitatory synaptic transmission in the mammalian brain is mediated primarily by the amino acid glutamate, activating two different groups of glutamate receptors: ionotropic and metabotropic.
- GRM5 (Metabotropic glutamate receptor 5) up-regulates [this phenotype] (indirect).
  Evidence (PMID 24564659; Homo sapiens, neuron): Excitatory synaptic transmission in the mammalian brain is mediated primarily by the amino acid glutamate, activating two different groups of glutamate receptors: ionotropic and metabotropic.
- GRM6 (Metabotropic glutamate receptor 6) up-regulates [this phenotype] (indirect).
  Evidence (PMID 24564659; Homo sapiens, neuron): Excitatory synaptic transmission in the mammalian brain is mediated primarily by the amino acid glutamate, activating two different groups of glutamate receptors: ionotropic and metabotropic.
- GRM7 (Metabotropic glutamate receptor 7) up-regulates [this phenotype] (indirect).
  Evidence (PMID 24564659; Homo sapiens, neuron): Excitatory synaptic transmission in the mammalian brain is mediated primarily by the amino acid glutamate, activating two different groups of glutamate receptors: ionotropic and metabotropic.
- GRM8 (Metabotropic glutamate receptor 8) up-regulates [this phenotype] (indirect).
  Evidence (PMID 24564659; Homo sapiens, neuron): Excitatory synaptic transmission in the mammalian brain is mediated primarily by the amino acid glutamate, activating two different groups of glutamate receptors: ionotropic and metabotropic.
- HTR3A (5-hydroxytryptamine receptor 3A) up-regulates [this phenotype] (indirect).
  Evidence (PMID 18761359; Homo sapiens, brain): The 5-hydroxytryptamine type-3 (5-HT3) receptor is a cation-selective ion channel of the Cys-loop superfamily. 5-HT3 receptor activation in the central and peripheral nervous systems evokes neuronal excitation and neurotransmitter release.
- HTR3B (5-hydroxytryptamine receptor 3B) up-regulates [this phenotype] (indirect).
  Evidence (PMID 18761359; Homo sapiens, brain): The 5-hydroxytryptamine type-3 (5-HT3) receptor is a cation-selective ion channel of the Cys-loop superfamily. 5-HT3 receptor activation in the central and peripheral nervous systems evokes neuronal excitation and neurotransmitter release.
- HTR3C (5-hydroxytryptamine receptor 3C) up-regulates [this phenotype] (indirect).
  Evidence (PMID 18761359; Homo sapiens, brain): The 5-hydroxytryptamine type-3 (5-HT3) receptor is a cation-selective ion channel of the Cys-loop superfamily. 5-HT3 receptor activation in the central and peripheral nervous systems evokes neuronal excitation and neurotransmitter release.
- HTR3D (5-hydroxytryptamine receptor 3D) up-regulates [this phenotype] (indirect).
  Evidence (PMID 18761359; Homo sapiens, brain): The 5-hydroxytryptamine type-3 (5-HT3) receptor is a cation-selective ion channel of the Cys-loop superfamily. 5-HT3 receptor activation in the central and peripheral nervous systems evokes neuronal excitation and neurotransmitter release.
- HTR3E (5-hydroxytryptamine receptor 3E) up-regulates [this phenotype] (indirect).
  Evidence (PMID 18761359; Homo sapiens, brain): The 5-hydroxytryptamine type-3 (5-HT3) receptor is a cation-selective ion channel of the Cys-loop superfamily. 5-HT3 receptor activation in the central and peripheral nervous systems evokes neuronal excitation and neurotransmitter release.
- IQSEC2 (IQ motif and SEC7 domain-containing protein 2) up-regulates [this phenotype] (indirect).
  Evidence (PMID 27009485; Homo sapiens, brain): These data demonstrate that the reduction of BRAG1 results in a reduction of synaptic transmission. Together with the data showing that overexpression of BRAG1 enhances synaptic transmission, these data highlight the role of BRAG1 in the bidirectional regulation of synaptic transmission.
- KAR (protein family: GRIK1, GRIK2, GRIK3, GRIK4, GRIK5) up-regulates [this phenotype] (indirect).
  Evidence (PMID 15919192; Homo sapiens, neuron): Glutamate receptor ion channels mediate excitatory responses at the majority of CNS synapses. The glutamate receptor ion channels (iGluRs) are abundantly expressed in the brain and spinal cord and mediate responses at the vast majority of excitatory synapses. Mammalian iGluRs are encoded by 18 genes that assemble to form four major families, the AMPA, kainate, NMDA and delta receptors. There are four AMPA receptor genes (GluR1–4); five kainate receptor genes (GluR5–7, plus KA1 and KA2); seven NMDA receptor genes (NR1, NR2A-D, NR3A and NR3B); and two delta subunits.
- MGluR (protein family: GRM8, GRM6, GRM5, GRM1, GRM2, GRM7, GRM3, GRM4) up-regulates [this phenotype] (indirect).
  Evidence (PMID 24564659; Homo sapiens, neuron): Excitatory synaptic transmission in the mammalian brain is mediated primarily by the amino acid glutamate, activating two different groups of glutamate receptors: ionotropic and metabotropic.
- NMDA (protein family: GRIN2D, GRIN3B, GRIN1, GRIN2A, GRIN2B, GRIN2C, GRIN3A) up-regulates [this phenotype] (indirect).
  Evidence (PMID 24564659; Homo sapiens, neuron): Excitatory synaptic transmission in the mammalian brain is mediated primarily by the amino acid glutamate, activating two different groups of glutamate receptors: ionotropic and metabotropic.
- NMDA receptor_2A (complex: GRIN1, GRIN2A) up-regulates [this phenotype] (indirect).
  Evidence (PMID 24564659; Homo sapiens, neuron): Excitatory synaptic transmission in the mammalian brain is mediated primarily by the amino acid glutamate, activating two different groups of glutamate receptors: ionotropic and metabotropic.
- NMDA receptor_2B (complex: GRIN1, GRIN2B) up-regulates [this phenotype] (indirect).
  Evidence (PMID 24564659; Homo sapiens, neuron): Excitatory synaptic transmission in the mammalian brain is mediated primarily by the amino acid glutamate, activating two different groups of glutamate receptors: ionotropic and metabotropic.
- NMDA receptor_2C (complex: GRIN1, GRIN2C) up-regulates [this phenotype] (indirect).
  Evidence (PMID 24564659; Homo sapiens, neuron): Excitatory synaptic transmission in the mammalian brain is mediated primarily by the amino acid glutamate, activating two different groups of glutamate receptors: ionotropic and metabotropic.
- NMDA receptor_2D (complex: GRIN2D, GRIN1) up-regulates [this phenotype] (indirect).
  Evidence (PMID 24564659; Homo sapiens, neuron): Excitatory synaptic transmission in the mammalian brain is mediated primarily by the amino acid glutamate, activating two different groups of glutamate receptors: ionotropic and metabotropic.
- VAPB-PTPIP51 complex (complex: VAPB, RMDN3) up-regulates [this phenotype] (indirect).
  Evidence (PMID 30841933; Rattus norvegicus, brain): Here, we demonstrate that the VAPB-PTPIP51 tethers regulate synaptic activity. VAPB and PTPIP51 localise and form contacts at synapses, and stimulating neuronal activity increases ER-mitochondria contacts and the VAPB-PTPIP51 interaction.
- calcium(2+) (small molecule) up-regulates [this phenotype] (indirect).
  Evidence (PMID 29953871; Homo sapiens, neuron): Ca2+ is arguably the most important second messenger in the brain because of its pivotal roles in presynaptic neurotransmitter release, postsynaptic responses, and plasticity induction.
- potassium(1+) (small molecule) up-regulates [this phenotype] (indirect).
  Evidence (PMID 11506885; Homo sapiens, neuron): Kv3 currents are activated specifically during action potential repolarization. Analysis of the Kv3 subfamily of K+ channel subunits has lead to the discovery of a new class of neuronal voltage-gated K+ channels characterized by positively shifted voltage dependencies and very fast deactivation rates. These properties are adaptations that allow these channels to produce currents that can specifically enable fast repolarization of action potentials without compromising spike initiation or height
- sodium(1+) (chemical) up-regulates [this phenotype] (indirect).
  Evidence (PMID 29863287; Homo sapiens, neuron): Axonal excitability is an important determinant for the accuracy, direction, and velocity of neuronal signaling. The mechanisms underlying spike generation in the axonal initial segment and transmitter release from presynaptic terminals have been intensely studied and revealed a role for several specific ionic conductances, including the persistent sodium current (INaP ).
- GABA-A (protein family: GABRP, GABRD, GABRA1, GABRB1, GABRG2, GABRR1, GABRB3, GABRR2, GABRA5, GABRA3, GABRA2, GABRB2, GABRA4, GABRE, GABRA6, GABRG1, GABRG3, GABRQ) down-regulates [this phenotype] (indirect).
  Evidence (PMID 18790874; Homo sapiens, central nervous system): Gamma-Aminobutyric acid (GABA1), the major inhibitory neurotransmitter in the brain, exerts its action via ionotropic GABAA and metabotropic GABAB receptors. GABAA receptors (GABAA-Rs) are the major inhibitory receptors in the central nervous system (CNS).
- GABA-A (a1-b1-g2) receptor (complex: GABRA1, GABRB1, GABRG2) down-regulates [this phenotype] (indirect).
  Evidence (PMID 18790874; Homo sapiens, central nervous system; brain): GABAA receptors (GABAA-Rs) are the major inhibitory receptors in the central nervous system (CNS).  Mammalian GABAA-Rs are all anion-selective channels. Increased chloride permeability generally reduces neuronal excitability (inhibition)
- GABA-A (a2-b1-g2) receptor (complex: GABRB1, GABRG2, GABRA2) down-regulates [this phenotype] (indirect).
  Evidence (PMID 18790874; Homo sapiens, central nervous system; brain): GABAA receptors (GABAA-Rs) are the major inhibitory receptors in the central nervous system (CNS).  Mammalian GABAA-Rs are all anion-selective channels. Increased chloride permeability generally reduces neuronal excitability (inhibition)
- GABA-A (a3-b1-g2) receptor (complex: GABRB1, GABRG2, GABRA3) down-regulates [this phenotype] (indirect).
  Evidence (PMID 18790874; Homo sapiens, central nervous system; brain): GABAA receptors (GABAA-Rs) are the major inhibitory receptors in the central nervous system (CNS).  Mammalian GABAA-Rs are all anion-selective channels. Increased chloride permeability generally reduces neuronal excitability (inhibition)
- GABA-A (a4-b1-g2) receptor (complex: GABRB1, GABRG2, GABRA4) down-regulates [this phenotype] (indirect).
  Evidence (PMID 18790874; Homo sapiens, central nervous system; brain): GABAA receptors (GABAA-Rs) are the major inhibitory receptors in the central nervous system (CNS).  Mammalian GABAA-Rs are all anion-selective channels. Increased chloride permeability generally reduces neuronal excitability (inhibition)
- GABA-A (a4-b2-d) receptor (complex: GABRD, GABRB2, GABRA4) down-regulates [this phenotype] (indirect).
  Evidence (PMID 18790874; Homo sapiens, central nervous system; brain): GABAA receptors (GABAA-Rs) are the major inhibitory receptors in the central nervous system (CNS).  Mammalian GABAA-Rs are all anion-selective channels. Increased chloride permeability generally reduces neuronal excitability (inhibition)
- GABA-A (a4-b3-d) receptor (complex: GABRD, GABRB3, GABRA4) down-regulates [this phenotype] (indirect).
  Evidence (PMID 18790874; Homo sapiens, central nervous system; brain): GABAA receptors (GABAA-Rs) are the major inhibitory receptors in the central nervous system (CNS).  Mammalian GABAA-Rs are all anion-selective channels. Increased chloride permeability generally reduces neuronal excitability (inhibition)
- GABA-A (a5-b1-g2) receptor (complex: GABRB1, GABRG2, GABRA5) down-regulates [this phenotype] (indirect).
  Evidence (PMID 18790874; Homo sapiens, central nervous system; brain): GABAA receptors (GABAA-Rs) are the major inhibitory receptors in the central nervous system (CNS).  Mammalian GABAA-Rs are all anion-selective channels. Increased chloride permeability generally reduces neuronal excitability (inhibition)
- GABA-A (a6-b1-g2) receptor (complex: GABRB1, GABRG2, GABRA6) down-regulates [this phenotype] (indirect).
  Evidence (PMID 18790874; Homo sapiens, central nervous system; brain): GABAA receptors (GABAA-Rs) are the major inhibitory receptors in the central nervous system (CNS).  Mammalian GABAA-Rs are all anion-selective channels. Increased chloride permeability generally reduces neuronal excitability (inhibition)
- GABA-A (a6-b2-d) receptor (complex: GABRD, GABRB2, GABRA6) down-regulates [this phenotype] (indirect).
  Evidence (PMID 18790874; Homo sapiens, central nervous system; brain): GABAA receptors (GABAA-Rs) are the major inhibitory receptors in the central nervous system (CNS).  Mammalian GABAA-Rs are all anion-selective channels. Increased chloride permeability generally reduces neuronal excitability (inhibition)
- GABA-A (a6-b3-d) receptor (complex: GABRD, GABRB3, GABRA6) down-regulates [this phenotype] (indirect).
  Evidence (PMID 18790874; Homo sapiens, central nervous system; brain): GABAA receptors (GABAA-Rs) are the major inhibitory receptors in the central nervous system (CNS).  Mammalian GABAA-Rs are all anion-selective channels. Increased chloride permeability generally reduces neuronal excitability (inhibition)
- GABA-B receptor (complex: GABBR2, GABBR1) down-regulates [this phenotype] (indirect).
  Evidence (PMID 9872316; Homo sapiens, central nervous system; brain): GABA (gamma-aminobutyric acid) is the main inhibitory neurotransmitter in the mammalian central nervous system, where it exerts its effects through ionotropic (GABA(A/C)) receptors to produce fast synaptic inhibition and metabotropic (GABA(B)) receptors to produce slow, prolonged inhibitory signals.
- adenosine (small molecule) down-regulates [this phenotype].
  Evidence (PMID 18957298; Homo sapiens, brain): Adenosine is an endogenous inhibitor of excitatory synaptic transmission with potent anticonvulsant properties in the mammalian brain.
- chloride (small molecule) down-regulates [this phenotype] (indirect).
  Evidence (PMID 18790874; Homo sapiens, central nervous system): GABAA receptors (GABAA-Rs) are the major inhibitory receptors in the central nervous system (CNS).  Mammalian GABAA-Rs are all anion-selective channels. Increased chloride permeability generally reduces neuronal excitability (inhibition)

Regulated entity: Excitatory_synaptic_transmission
Identifier: SIGNOR-PH133